Organism: Homo sapiens

Steps:

Step 1: Oxidation/reduction
(S)-3-Hydroxy-2-methyl-propanoic acid + NAD+ <=> NADH + (S)-Methyl-malonate semialdehyde
Compartment: cell
Catalysed by: HADHA | HADHSC | EHHADH | HADH2 (HSD17B10)
Where:
  (S)-Methyl-malonate semialdehyde = (S)-methylmalonaldehydic acid

Members (4): EHHADH, HADH, HADHA, HSD17B10

Pathway: NAD+ + (S)-3-Hydroxy-2-methyl-propanoic acid = NADH + (S)-Methyl-malonate semialdehyde ( Valine,Leucine and Isoleucine degradation )
INOH (Pathway Commons 12) MI0032823